Erythroid DAMPs drive inflammation in SCD
Erythroid DAMPs drive inflammation in SCD. Mark T. Gladwin, et al. Blood. 2014 Jun 12;123(24):3689-3690. PMC4055918, F1

Hemolysis releases erythroid DAMP molecules to drive vascular injury and sterile inflammation, which contribute to the pathogenesis of sickle cell disease. Hemolysis releases cell free hemoglobin (Hb), which is normally scavenged by haptoglobin and CD163. Free hemoglobin reacts with and scavenges NO via the dioxygenation reaction and also reacts with hydrogen peroxide to generate hydroxyl radicals via the Fenton reaction. This process leads to endothelial dysfunction and pathological vascular remodeling. Oxidized hemoglobin releases free heme, which can trigger a sterile inflammatory reaction involving TLR4 activation, and stimulates neutrophils to release NETs. These inflammatory events are proposed to cause vasoocclusion and acute chest syndrome in sickle cell disease. There are several potential therapies using the indicated agents (shown in red text) that target multiple stages of this proposed pathophysiological pathway. RBC, red blood cell. Professional illustration by Debra T. Dartez.

Automatic matches of the figure's words to Homo sapiens gene names (unchecked): TLR4, CD163, DNASE1
